Carbaryl
Homo sapiens, Comparative Toxicogenomics Database, MeSH D012721

Carbaryl results in increased expression of mRNA:
- DNAJB4, DNAJB9, DNAJC3, GCLM, GPX5, HERPUD1, HMOX1, TGFB2, XBP1 (PMID 27829164)
- CYP1A1, DDIT3, FOS, HSPA5 (PMID 11226373)
- CYP2B6, CYP3A4, NR1I2 (PMID 22310298)

Carbaryl results in decreased expression of mRNA:
- BCL2L11, CEBPA, E2F5, ENC1, ESR2, FOS, FOXO1, GADD45B, HSPA6, MITF, WNT6 (PMID 27829164)
- STAR (PMID 16413094)

Carbaryl results in decreased activity of protein:
- ACHE (PMID 16256972)
- CYP1A2 (PMID 16790556)
- CYP2E1 (PMID 22634058)

Carbaryl results in increased activity of protein:
- CYP1A1 (PMID 9169082)
- CYP2B6 (PMID 22310298)
- TPO (PMID 21809831)

Carbaryl binds to protein:
- MTNR1A, MTNR1B (PMID 28027439)
- THRB (PMID 28973306)

Carbaryl results in increased phosphorylation of protein:
- NEFH (PMID 16256972)

Interactions in context:
- [Carbaryl co-treated with Dichlorvos] results in decreased activity of ACHE protein (PMID 4859365)
- Obidoxime Chloride promotes the reaction [Carbaryl results in decreased activity of ACHE protein] (PMID 23962483)
- pralidoxime promotes the reaction [Carbaryl results in decreased activity of ACHE protein] (PMID 23962483)
- AHR protein affects the reaction [Carbaryl results in increased expression of CYP1A1 mRNA] (PMID 9169082)
- Carbaryl binds to and results in increased activity of AHR protein (PMID 9853009)
- Carbaryl inhibits the reaction [beta-Naphthoflavone binds to and results in increased activity of AHR protein] (PMID 17553063)
- ALB protein results in increased hydrolysis of Carbaryl (PMID 27665777)
- bis(4-nitrophenyl)phosphate inhibits the reaction [ALB protein results in increased hydrolysis of Carbaryl] (PMID 27665777)
- alpha-naphthoflavone inhibits the reaction [Carbaryl results in increased expression of CYP1A1 mRNA] (PMID 9169082)
- Methoxsalen inhibits the reaction [Carbaryl results in increased expression of CYP1A1 mRNA] (PMID 9169082)
- Carbaryl inhibits the reaction [CYP1A2 protein results in increased chemical synthesis of 2-hydroxyestradiol] (PMID 16790556)
- Carbaryl inhibits the reaction [CYP1A2 protein results in increased metabolism of Estradiol] (PMID 16790556)
- Carbaryl inhibits the reaction [CYP2E1 protein results in increased hydroxylation of Chlorzoxazone] (PMID 22634058)
- Carbaryl binds to and results in decreased activity of ESR1 protein (PMID 16626760)
- Carbaryl inhibits the reaction [Estradiol results in increased activity of ESR1 protein] (PMID 9126867)
- Carbaryl binds to and results in decreased activity of ESR2 protein (PMID 16626760)
- Carbaryl inhibits the reaction [FSHB protein results in increased expression of STAR mRNA] (PMID 16413094)
- Carbaryl inhibits the reaction [FSHB protein results in increased secretion of Progesterone] (PMID 16413094)
- Carbaryl promotes the reaction [[4-(5-benzo(1,3)dioxol-5-yl-4-pyridin-2-yl-1H-imidazol-2-yl)benzamide co-treated with LDN 193189] results in increased expression of MAP2 mRNA] (PMID 32949729)
- Carbaryl inhibits the reaction [Melatonin binds to MTNR1A protein] (PMID 28027439)
- Carbaryl inhibits the reaction [Melatonin binds to MTNR1B protein] (PMID 28027439)
- Guanosine Triphosphate inhibits the reaction [Carbaryl inhibits the reaction [Melatonin binds to MTNR1B protein]] (PMID 28027439)
- Carbaryl inhibits the reaction [[4-(5-benzo(1,3)dioxol-5-yl-4-pyridin-2-yl-1H-imidazol-2-yl)benzamide co-treated with LDN 193189] results in increased expression of OTX2 mRNA] (PMID 32949729)
- Carbaryl inhibits the reaction [[4-(5-benzo(1,3)dioxol-5-yl-4-pyridin-2-yl-1H-imidazol-2-yl)benzamide co-treated with LDN 193189] results in increased expression of PAX6 mRNA] (PMID 32949729)
- Carbaryl inhibits the reaction [Progesterone results in increased activity of PGR protein] (PMID 9126867)
- Carbaryl promotes the reaction [[4-(5-benzo(1,3)dioxol-5-yl-4-pyridin-2-yl-1H-imidazol-2-yl)benzamide co-treated with LDN 193189] results in decreased expression of POU5F1 mRNA] (PMID 32949729)
- Carbaryl binds to and results in decreased activity of THRB protein (PMID 18584933)

Effects on cell and tissue processes:
- Carbaryl results in decreased apoptotic process, in Foreskin, Melanocytes, Cells, Cultured (PMID 27829164)
- Carbaryl affects ATP metabolic process, in Induced Pluripotent Stem Cells (PMID 32949729)
- Carbaryl affects ATP metabolic process, in Neural Stem Cells (PMID 32949729)
- [Carbaryl affects ATP metabolic process] which results in decreased abundance of Adenosine Triphosphate, in Induced Pluripotent Stem Cells (PMID 32949729)
- [Carbaryl affects ATP metabolic process] which results in decreased abundance of Adenosine Triphosphate, in Neural Stem Cells (PMID 32949729)
- Carbaryl results in decreased cell population proliferation, in Foreskin, Melanocytes, Cells, Cultured (PMID 27829164)
- Carbaryl results in increased negative regulation of cell population proliferation, in Induced Pluripotent Stem Cells (PMID 32949729)
- Carbaryl results in increased negative regulation of cell population proliferation, in Neural Stem Cells (PMID 32949729)
- Buthionine Sulfoximine promotes the reaction [Carbaryl results in increased positive regulation of cell death], in Hep G2 Cells (PMID 20654549)
- Carbaryl results in increased positive regulation of cell death, in Hep G2 Cells (PMID 20654549)
- Carbaryl results in decreased progesterone biosynthetic process, in Luteal Cells, Cells, Cultured (PMID 27665777)
